Ortholog: indolepyruvate ferredoxin oxidoreductase
KEGG ortholog K04090
EC: 1.2.7.8

## Functional classification
KEGG Orthology (KO) > Not Included in Pathway or Brite > Unclassified: metabolism > Enzymes with EC numbers
Enzymes > 1. Oxidoreductases > 1.2  Acting on the aldehyde or oxo group of donors > 1.2.7  With an iron-sulfur protein as acceptor > 1.2.7.8  indolepyruvate ferredoxin oxidoreductase
Enzymes of 2-oxocarboxylic acid metabolism [br01601.html] > 2-Oxoacid oxidizing enzymes

## Cross-references
COG: COG4231 COG1014
